Reaction: ATP + D-Alanine + D-Norvaline <-> ADP + Phosphate + D-Alanyl-D-norvaline (SABIO-RK)

Enterococcus faecium: D-alanine---D-alanine ligase (EC 6.3.2.4), vanA (P25051). Source: Identification of vancomycin resistance protein VanA as a D-alanine:D-alanine ligase of altered substrate specificity (PMID 1998664).
  D-Alanine + D-Norvaline + ATP => ADP + D-Alanyl-D-norvaline + Phosphate; recombinant; pH 8.6; Km(D-Norvaline) 0.033 M, concentration(D-Alanine) 0.005 M